yersiniabactin nonribosomal peptide synthetase
KEGG ortholog K04784
Symbol: irp2, HMWP2

[Pathways]
Biosynthesis of siderophore group nonribosomal peptides (map01053)

[Functional classification]
KEGG Orthology (KO) > Brite Hierarchies > Protein families: metabolism > Lipid biosynthesis proteins
KEGG Orthology (KO) > Brite Hierarchies > Protein families: metabolism > Polyketide biosynthesis proteins
Lipid biosynthesis proteins > Polyketide synthase > Modular PKS
Polyketide biosynthesis proteins > Nonribosomal peptide synthetase (NRPS) > Nonlinear NRPS > Yersiniabactin synthetase

[References]
Gehring AM et al. Iron acquisition in plague: modular logic in enzymatic biogenesis of yersiniabactin by Yersinia pestis. Chem Biol 5:573-86 (1998) PMID:9818149
